Pathway: UMP biosynthesis via de novo pathway
Organism: Thermus aquaticus

Class: Pyrimidine metabolism

Sub-pathway: (S)-dihydroorotate from bicarbonate
Step 2 of 3: Aspartate carbamoyltransferase catalytic subunit, gene pyrB, UniProt P96079, EC 2.1.3.2
  carbamoyl phosphate + L-aspartate = N-carbamoyl-L-aspartate + phosphate + H(+) [RHEA:20013]
  Evidence for the pathway: by sequence model
Step 3 of 3: Dihydroorotase, gene pyrC, UniProt P96081, EC 3.5.2.3
  (S)-dihydroorotate + H2O = N-carbamoyl-L-aspartate + H(+) [RHEA:24296]
  Cofactors: Zn(2+)
  Evidence for the pathway: by sequence model
